A biochemical reaction

[Equation]
L-Ribulose 5-phosphate <=> L-Xylulose 5-phosphate

[Compounds]
* L-Ribulose 5-phosphate (C01101, C5H11O8P)
* L-Xylulose 5-phosphate (C03291, C5H11O8P)

[Substrate-product pairs]
* L-Ribulose 5-phosphate / L-Xylulose 5-phosphate (RC00540)

[Pathways]
* Pentose and glucuronate interconversions (map00040)
* Ascorbate and aldarate metabolism (map00053)
* Metabolic pathways (map01100)
* Microbial metabolism in diverse environments (map01120)

[Modules]
* Ascorbate degradation, ascorbate => D-xylulose-5P (M00550)

The reaction described above: L-ribulose-5-phosphate 3-epimerase
KEGG reaction R03244
Also called: L-xylulose 5-phosphate 3-epimerase

[Enzymes]
* L-ribulose-5-phosphate 3-epimerase (EC 5.1.3.22)

[Orthologs]
* L-ribulose-5-phosphate 3-epimerase (ulaE, sgaU, K03079): E. coli sgbU, ulaE

[Cross-references]
* RHEA: 18500

[References]
* Yew WS and Gerlt JA. Utilization of L-ascorbate by Escherichia coli K-12: assignments of functions to products of the yjf-sga and yia-sgb operons. J Bacteriol 184:302-6 (2002) PMID:11741871
* Ibanez E et al. Role of the yiaR and yiaS genes of Escherichia coli in metabolism of endogenously formed L-xylulose. J Bacteriol 182:4625-7 (2000) PMID:10913097
